discoidol + reduced [NADPH--hemoprotein reductase] + O2 = discodiene + acetone + oxidized [NADPH--hemoprotein reductase] + 2 H2O + H(+)
Rhea reaction RHEA:74107

Participants:
- discoidol: CHEBI:192996; formula C15H26O, charge 0; SMILES C[C@H]1CCCC2=CCC(C(C)(C)O)C[C@]21C
- reduced [NADPH--hemoprotein reductase]: GENERIC:11964; reactive part FMNH2 (CHEBI:57618)
- O2 [dioxygen]: CHEBI:15379; formula O2, charge 0; SMILES O=O
- discodiene: CHEBI:193096; formula C12H18, charge 0; SMILES C[C@H]1CCCC2=CC=CC[C@]21C
- acetone: CHEBI:15347; formula C3H6O, charge 0; SMILES CC(C)=O
- oxidized [NADPH--hemoprotein reductase]: GENERIC:11965; reactive part FMN (CHEBI:58210)
- H(+) [hydron]: CHEBI:15378; formula H, charge 1; SMILES [H+]
- 2 x H2O [water]: CHEBI:15377; formula H2O, charge 0; SMILES O
Reaction SMILES (left to right): C[C@H]1CCCC2=CCC(C(C)(C)O)C[C@]21C.CC1=C(C)C=C2C(=C1)NC1=C(NC(=O)NC1=O)N2C[C@H](O)[C@H](O)[C@H](O)COP(=O)([O-])[O-].O=O>>C[C@H]1CCCC2=CC=CC[C@]21C.CC(C)=O.CC1=C(C)C=C2C(=C1)/N=C1/C(=O)[N-]C(=O)N=C1N2C[C@H](O)[C@H](O)[C@H](O)COP(=O)([O-])[O-].[H]O[H].[H]O[H].[H+]
Status: approved, chemically balanced.

Enzymes curated in Swiss-Prot (1 proteins, 1 organisms):
- Dictyostelium discoideum (Social amoeba): cyp521A1, Cytochrome P450 monooxygenase 521A1 (Q1ZXA1; physiological direction left-to-right; experimental; PMID:31063135)

Literature: PMID:31063135
